Pyridoxine Metabolism in an organism that the file does not name
Subsystem of OptFlux repository model iSR432, a genome-scale metabolic model of an organism that the file does not name. It holds 1 reaction.

- glu-L + 2-Oxo-3-hydroxy-4-phosphobutanoate <-> 2-Oxoglutarate + O-Phospho-4-hydroxy-L-threonine in the cytosol. O-Phospho-4-hydroxy-L-threonine:2-oxoglutarateaminotransferase (EC 2.6.1.52), no gene assigned.